A compound

[Properties]
- Formula: C16H12O5
- Exact mass: 284.0685
- Mol weight: 284.26

[Classification]
- Lipids > PK  Polyketides > PK12 Flavonoids > PK1210 Neoflavonoids
- Phytochemical compounds > Others > Others > Neoflavonoids

This compound is Melannin.
KEGG compound C10504

[Cross-references]
- CAS: 58115-08-5
- PubChem: 12687
- ChEBI: 6728
- LIPIDMAPS: LMPK12100004
- KNApSAcK: C00002548
- NIKKAJI: J933.950G
